Pathway figure: The E2F1/miR-106b-25/p21 pathway
Paper: TGF-β – an excellent servant but a bad master. Lenka Kubiczkova, et al. J Transl Med. 2012;10:183-183. PMC3494542, Figure 5

Caption: The E2F1/miR-106b-25/p21 pathway. In gastric cancer, miR-106b-25 cluster is activated by E2F1 in parallel with its host gene, Mcm7. In turn, miR-106b and miR-93 regulate E2F1 expression, establishing a miRNA negative feedback loop. Over-expressed miR-106b, miR-93, and miR-25 inhibit the synthesis of p21CIP1 and Bim (TGF-β downstream effectors) and therefore prevent cell cycle inhibition and apoptosis
